Melibiose
Sus scrofa, Comparative Toxicogenomics Database, MeSH D008553

Effects on cell and tissue processes:
- [deoxynivalenol affects regulation of cellular metabolic process] which results in decreased abundance of Melibiose, in Intestinal Mucosa, Cell Line (PMID 35307453)
